Complex: Transcription factor complex TFIIA
Organism: Mus musculus
Complex Portal accession: CPX-743
Also called: Transcription initiation factor IIA; Transcription factor IIA
Assembly: Heterodimer

Transcription factor complex that regulates transcription initiation from RNA polymerase II promoters. Binding to the transcription factor complex TFIID-TBP enhances assembly of the transcriptional preinitiation complex PIC and its binding to the DNA at the TATA-box by displacing transcription inhibitors, such as Drap1 (Q9D6N5) or Dr1 (Q91WV0), from TBP (P29037).

Properties: TFIIA subunits 1 and 2 interact with each other forming a beta-barrel and a four-helix structure. Subunit 1 may form separate alpha and beta chains, subunit 2 is gamma chain. The beta-barrel element of subunit 1 contacts the DNA major groove non-specifically within and upstream of the TATA element while the beta-barrel element of subunit 2 interacts with the TATA-box-binding protein TBP.

Gene Ontology: nucleus (GO:0005634); RNA polymerase II core promoter proximal region sequence-specific DNA binding (GO:0000978); positive regulation of transcription initiation from RNA polymerase II promoter (GO:0060261); transcription factor TFIIA complex (GO:0005672); positive regulation of snRNA transcription from RNA polymerase II promoter (GO:0045944); RNA polymerase II transcriptional preinitiation complex assembly (GO:0051123)

Components:
Gtf2a2 (Transcription initiation factor IIA subunit 2, UniProt Q80ZM7), 1 copy
Gtf2a1 (Transcription initiation factor IIA subunit 1, UniProt Q99PM3), 1 copy

Evidence: biological system reconstruction evidence based on orthology evidence used in manual assertion (ECO:0005544)
References: PMID 8692860, PMID 7958899, PMID 8946909, PMID 8870495